Organism: Bacillus subtilis 168
Source: SubtiWiki

Genes in order:
1. sacB (BSU_34450): levansucrase
2. levB (BSU_34460): endolevanase

Activated by: degU
Antitermination: sacY
Sigma factor: sigA

Operon: sacB to levB operon
